# Inclusion Body Myopathy, Autosomal Recessive
Organism: Homo sapiens
Source: DisGeNet, disease

Members (2):
GNE, SQSTM1